TRIBOA (cpd11412) in ModelSEED biochemistry

formula C8H7NO5, charge 0, mass 197.0; SMILES O=C1C(O)Oc2cc(O)ccc2N1O; InChIKey OUEXBJICCHIILG-UHFFFAOYSA-N

Synonyms: 2,4,7-Trihydroxy-2H-1,4-benzoxazin-3(4H)-one; 2,4,7-trihydroxy-2H-1,4-benzoxazin-3(4H)-one

KEGG C15771; MetaCyc CPD-6367

Formed in:
- DIBOA => TRIBOA (rxn05133)
- O2 + 2-Oxoglutarate + DIBOA => CO2 + Succinate + TRIBOA (rxn30879)
Consumed in:
- TRIBOA => DIMBOA (rxn05134)